yccFS
Escherichia coli K-12 MG1655, RegulonDB 14.5

Location: 1021730-1024348, reverse strand
Promoter sequences: the transcription start is the capital letter

Genes in order:
1. yccF (b0961): PF03733 family inner membrane protein YccF
2. yccS (b0960): putative transporter YccS

Transcription units:
- yccF, yccS, from promoter yccFp, start -17 from yccF, sequence cagagaaaacgtgctccagcccaaaaaaacgttacaattgccgcccattactgaaaaccaCagtaaagcgaggttttatgc. Weak evidence.
